MNXR165063: reaction in the MetaNetX namespace

Reaction: a 5-methylaminomethyl-2-selenouridine34 in tRNA (MNXM19415) + phosphate (MNXM9) = a 5-methylaminomethyl-2-(Se-phospho)selenouridine34 in tRNA (MNXM744107) + H2O (WATER)
Mass and charge balanced.

The same reaction in each source database:
- MetaCyc RXN-20757: a 5-methylaminomethyl-2-(Se-phospho)selenouridine34 in tRNA + H2O => a 5-methylaminomethyl-2-selenouridine34 in tRNA + phosphate
